MNXR147212: benzoate,NADPH:oxygen oxidoreductase (4-hydroxylating)

Reaction: 4-hydroxybenzoate (MNXM164) + NADP(+) (MNXM5) + H2O (WATER) = H(+) (MNXM1) + benzoate (MNXM217) + O2 (MNXM735438) + NADPH (MNXM738702)
Mass and charge balanced.
Compounds:
- 4-hydroxybenzoate (MNXM164; chebi:17879), C7H5O3, charge -1, SMILES O=C([O-])C1=CC=C(O)C=C1
- NADP(+) (MNXM5; chebi:58349), C21H25N7O17P3, charge -3, SMILES NC(=O)C1=CC=C[N+]([C@@H]2O[C@H](COP(=O)([O-])OP(=O)([O-])OC[C@H]3O[C@@H](N4C=NC5=C4N=CN=C5N)[C@H](OP(=O)([O-])[O-])[C@@H]3O)[C@@H](O)[C@H]2O)=C1
- H2O (WATER; mnx:WATER), H2O, charge 0, SMILES [H]O[H]
- H(+) (MNXM1; mnx:PROTON), H, charge 1, SMILES [H+]
- benzoate (MNXM217; chebi:16150), C7H5O2, charge -1, SMILES O=C([O-])C1=CC=CC=C1
- O2 (MNXM735438; chebi:15379), O2, charge 0, SMILES O=O
- NADPH (MNXM738702; chebi:57783), C21H26N7O17P3, charge -4, SMILES NC(=O)C1=CN([C@@H]2O[C@H](COP(=O)([O-])OP(=O)([O-])OC[C@H]3O[C@@H](N4C=NC5=C4N=CN=C5N)[C@H](OP(=O)([O-])[O-])[C@@H]3O)[C@@H](O)[C@H]2O)C=CC1
EC numbers: 1.14.13.12 (Transferred entry: 1.14.14.92)

The same reaction in each source database:
- ModelSEED rxn00959 (benzoate,NADPH:oxygen oxidoreductase (4-hydroxylating); R01295; benzoate 4-hydroxylase; benzoate 4-monooxygenase; benzoate,NADPH:oxygen oxidoreductase(4-hydroxylating); benzoate-p-hydroxylase; benzoic 4-hydroxylase; benzoic acid 4-hydroxylase; p-hydroxybenzoate hydroxylase): NADPH + O2 + H+ + Benzoate = H2O + NADP + 4-Hydroxybenzoate
- ModelSEED rxn19225 (benzoic acid 4-hydroxylase; BENZOATE-4-MONOOXYGENASE-RXN.e; benzoate 4-hydroxylase; benzoate 4-monooxygenase; benzoate,NADPH:oxygen oxidoreductase (4-hydroxylating); benzoate,NADPH:oxygen oxidoreductase(4-hydroxylating); benzoate-p-hydroxylase; benzoic 4-hydroxylase; p-hydroxybenzoate hydroxylase): NADPH + O2 + H+ + Benzoate = H2O + NADP + 4-Hydroxybenzoate
